Regulon: MSN2 regulon
Organism: Saccharomyces cerevisiae S288c
Source: YEASTRACT+ (part 1 of 3)
Targets: 3310 genes: 1975 with DNA binding evidence, 2290 with expression evidence, 955 with both
Sign: positive means that the factor raises the gene's expression
Systematic name: YMR037C
Product: stress-responsive transcriptional activator MSN2

EMSA (direct evidence; Herrero 1999, PMID 10510295). Strain S288c. Condition: Yeasts were grown on 1% (w}v) yeast extract and 2% (w}v) peptone supplemented with 3% (v}v) ethanol (YEPE) at 28 °C until the OD600nm reached 1.0 (early log phase). Genes bound (1):
GLK1

Chip-on-chip (direct evidence; Lee 2002, PMID 12399584). Strain S288c. Condition: YPD medium; mid-log phase. Genes bound (1):
YOR238W

DNA footprinting (direct evidence; Wolfger 2004, PMID 14699125). Strain S288c. Condition: grown to the exponential growth phase stressed by the addition of 5 mM potassium sorbate for 10 min. Genes bound (1):
PDR15

Chip-on-chip (direct evidence; Harbison 2004, PMID 15343339). Strain S288c. Condition: YPD medium; mid-log phase. Genes bound (1):
YOR238W

Northern blot - wt vs mutant promoter sequence (direct evidence; Nevitt 2004, PMID 15565582). Strain S288c. Condition: oxidative stress (treatment with H2O2) early log phase. Genes positively regulated (1):
CIN5

Chip-on-chip (direct evidence; Workman 2006, PMID 16709784). Strain S288c. Genes bound (5):
MMF1, PCL7, NEO1, ORC2, RRT15

ChIP (direct evidence; Erkina 2008, PMID 18070923). Strain S288c. Condition: YPD medium; mid-log phase. Genes bound (1):
HSP12

ChIP (direct evidence; Kahana 2010, PMID 20739709). Strain S288c. Condition: SA (minimal no glucose) medium. Genes bound (1):
IME1

ChIP (direct evidence; Solé 2011, PMID 21743437). Strain S288c. Condition: 0,4M NaCl. Genes bound (1):
CTT1

RT-PCR - wt vs mutant promoter sequence (direct evidence; Sasano 2012, PMID 22451415). Strain S288c. Condition: YPD medium; mid-log phase. Genes positively regulated (3):
TPS1, CTT1, HSP104

ChIP (direct evidence; Martínez-Montañés 2013, PMID 23435728). Strain S288c. Condition: salt stress (NaCl shock). Genes bound (1):
PHM8

lacZ - wt vs mutant promoter sequence (direct evidence; Pautasso 2014, PMID 24530423). Strain S288c. Condition: Heat shock. Genes positively regulated (1):
TPK1

ChIP (direct evidence; Ha 2014, PMID 24981510). Strain S288c. Genes bound (1):
PNC1

RT-PCR - wt vs mutant promoter sequence (direct evidence; MacDiarmid 2016, PMID 27432887). Strain S288c. Condition: SD medium + 20 min at 39oC. Genes positively regulated (1):
UBI4

EMSA (direct evidence; Chang 2017, PMID 28676626). Strain BY4741. Condition: complete synthetic medium lacking uracil at 30.C. Genes bound (1):
CIP1

ChIP (direct evidence; Chang 2017, PMID 28676626). Strain BY4741. Condition: osmotic stress (0.5 M KCl). Genes bound (1):
CIP1

ChIP (direct evidence; Chang 2017, PMID 28676626). Strain BY4741. Condition: oxidative stress (0.5 mM H2O2). Genes bound (1):
CIP1

ChIP (direct evidence; Chang 2017, PMID 28676626). Strain BY4741. Condition: carbon source starvation (0.05% glucose). Genes bound (1):
CIP1

ChIP (direct evidence; Rajvanshi 2017, PMID 28924051). Strain BY4741. Condition: 2% or 6% glucose, stationary phase. Genes bound (7):
HSP12, POX1, CTT1, POT1, FOX2, ECI1, SPS19

ChIP (direct evidence; PMID 33402426). Strain BY4741. Condition: YPD medium. Genes bound (1):
PNC1

ChIP-exo (direct evidence; Rossi 2021, PMID 33692541). Strain BY4741. Condition: YPD medium, 25.C. Genes bound (8):
TEF2, RHB1, GAL3, SNQ2, MIT1, TDH3, CCW12, TEF1

ChIP (direct evidence; PMID 37615577). Strain YPH45 . Condition: SC Glycerol medium. Genes bound (2):
TPS1, CTT1

Pull down assay (direct evidence; PMID 37615577). Condition: in vitro. Genes bound (4):
TPS1, ATG20, ATG39, TSL1

ChIP (direct evidence; PMID 38047643). Strain 288C. Condition: YNB medium. Genes bound (3):
GLN3, GAT1, HIP1

ChIP (direct evidence; PMID 38047643). Strain 288C. Condition: YNB medium + Eaf3 over-expression. Genes bound (3):
GLN3, GAT1, HIP1

ChIP (direct evidence; PMID 38588806). Strain BY4741. Condition: SC medium. Genes bound (1):
PNC1

ChIP (direct evidence; PMID 40816512). Strain BY4743. Condition: YPD medium. Genes bound (1):
CMK2

EMSA (direct evidence; Estruch 1993, PMID 8321194). Strain S288c. Condition: in vitro. Genes bound (1):
SUC2

EMSA (direct evidence; Sagee 1998, PMID 9528770). Strain S288c. Condition: Minimal medium; mid-log phase. Genes bound (1):
IME1

Chip-on-chip (direct evidence; Harbison 2004, PMID 15343339). Strain S288c. Genes bound (162):
TYR1, POP7, PEX32, ALG7, GPX2, HSP30, HMRA2, AIT1, RCR2, YDR010C, SNQ2, PSF1, MRH1, YDR042C, TPI1, OCA6, DOS2, SHU2, PET100, TVP23, YDR102C, STE5, MRX16, HSP42, CTA1,
HSP78, TRR1, TRP4, TSA2, YDR455C, TOM1, VPS52, GLC3, YEL010W, MIT1, PRP22, MEI4, YER066C-A, MOT2, MRX1, BMH1, IES1, YFL012W, EMC4, YGR050C, ENV11, UPF3, CTT1, NNF2, BTN2,
TDH3, TRX2, YGR210C, ZPR1, MGA1, GND2, YGR272C, CBP2, SOD2, YHK8, RPF1, GRE3, LIN1, REC104, TPK1, CAL4, SSC1, TAH11, KCH1, ILM1, GPM1, CWP1, CYT2, SRX1, MDH1,
OSI1, YKL070W, MSN4, FBA1, ASK1, SFK1, AIM26, YKL036C, UGP1, TUL1, MRS4, DYN1, RHO4, CCP1, GPT2, ISA1, HSP104, SSA2, NFG1, NRS1, YLR108C, AHP1, CCW12, YLR111W, MAS1,
SHH4, CRR1, FRE1, GSY2, YSH1, YLR302C, ATR1, CUE4, TSL1, TSA1, ERG6, YAP1, STB4, YMR086C-A, PDL32, GID8, GAT2, PSO2, CIN4, YMR172C-A, DDR48, YMR173W-A, MMT1, FPY1, TAF7,
MTF1, YMR315W, YGP1, ASI2, PGA1, NSG2, CUZ1, YNL134C, SIS1, LST8, RLP7, DOM34, CSS3, PTH4, SKM1, DDR2, ROD1, WHI2, ISU2, HER1, TYE7, RNY1, PDR12, CTR1, SGE1,
BDH1, SSA1, EFB1, IAI11, YBR012C, YBR013C, YBR085C-A, UBX6, YDR098C-B, YDR098C-A, LYS20, YDR210C-D

Chip-on-chip (direct evidence; Ni 2009, PMID 19487574). Strain S288c. Condition: SD medium + NaCl 0,6M 30'. Genes bound (160):
FLO9, AGP1, KCC4, CIT2, ADP1, PGK1, PMP1, RPL41A, PSA1, STP4, SIT4, GPD1, SNQ2, IPT1, SNF11, CPR1, YAP6, GIC2, HXT6, GNP1, SMT3, SNA2, STL1, GLY1, IES6,
MCM3, MIT1, ARB1, PHM8, ACA1, SPO73, GPP2, ALD5, DOT6, FRS2, GAT1, MDJ1, HSP12, GSY1, MIG2, FMP48, TPO2, CBF2, RTS3, RNR4, MGA1, ENO1, OCA5, WSC4, IMA3,
RPI1, RHO3, XBP1, SGA1, RGI2, VHR1, YIL055C, GPP1, IMA4, HXT9, CIS3, SSC1, TAH11, RPL43B, SOD1, ADO1, FAS1, GPM1, CWP1, MSN4, PHD1, GAP1, HSP104, AAT2, YLR108C,
AHP1, CCW12, HOG1, ASP3-3, UPS2, TFS1, HAP1, ATP14, YLR297W, EXG1, TMA10, NMA1, BDF1, DUS3, SFP1, DIF1, CAR2, VMA6, RPL6B, YLR462W, YRF1-5, TSL1, TSA1, YML6, MIN4,
YAP1, PLB1, ADI1, SPO20, RPL15B, NCW1, GID8, GAT2, RPL13B, RPS16A, NDE1, DDR48, HOR7, RHO5, MPF1, AQR1, SIS1, LST8, YNR014W, ACC1, TIM23, IMA2, HXT11, ADH1, PHM7,
DDR2, CIN5, HMS1, STD1, YOR062C, RPL3, GAC1, TYE7, ATG41, HSP82, YAR1, USV1, CUP9, ALD6, GLN1, YPR063C, ROX1, NCE102, AQY1, CDC19, SSA1, EFB1, YBL029C-A, YBL029W, TIP1,
RPL19A, AAC3, VPS53, LYS20, YIL171W, YLR035C-A, HXT12, YRF1-8, YHR214C-B, YHR214C-C

Chip-on-chip (direct evidence; Huebert 2012, PMID 22354995). Strain S288c. Condition: H2O2 treatment. Genes bound (1203):
YAL064W, FLO9, FES1, VID24, SND3, CYC8, RAD16, TKL2, TEF2, TPS1, HSL7, CKS1, YBR138C, ARA1, TBS1, APD1, ICS2, AMN1, TOS1, YSY6, EXO5, SSE2, EHT1, SMP1, YPC1,
RPL21A, MCM7, DUR12, ERV15, PYC2, OM14, AAG1, ALG7, GPX2, PPS1, PAF1, SPB1, APA1, PDI1, HIS4, AGP1, KCC4, STP22, LDB16, SAT4, RVS161, CTO1, RBP95, CWH43, HSP30,
PMP1, RHB1, SYP1, PHO87, TVS1, BUD31, HCM1, SED4, ATG15, CPR4, TUP1, CSM1, GIT1, YCR102C, MFG1, GDH2, PRR2, UGA4, HEM3, SEC31, INH1, AIT1, DLD1, PAR32, GLT1,
UGA3, UGX2, SFA1, NOP14, ARF2, CDC53, RPP1B, YDL129W, PCL2, CDC48, HNT1, YDL124W, RRP42, PSA1, KNH1, STP4, SIT4, ARP2, RTK1, DIA3, RPN4, YDL012C, GRX6, RPT2, YRB1,
SNQ2, SES1, MRH1, YDR034C-A, CPP3, EHD3, KRS1, ENA1, NRG1, BAP3, HEM12, TPI1, CDC34, PST1, TGL2, YDR061W, DOA4, SED1, SLU7, VTC5, GIS1, ALT2, INO2, YDR124W, ARO1,
YCF1, RGP1, CTH1, GIR2, ENT5, RPA14, SEC7, HSP42, SND1, CCT6, UME6, CPP2, GCD6, AHA1, ADR1, YDR222W, HTB1, HTA1, COX20, HEM1, AMD2, VHS1, YDR249C, PAM1, HSP78,
YDR262W, TLD1, PMP3, SSD1, SUR2, PFU1, PMT7, GIC2, MSN5, FCF1, YPS7, CNL1, SEM1, ESF1, SDH6, ARO10, YRA1, ATO3, CIN10, SAC7, UBA2, PDR15, HKR1, BNA7, CYM1,
APT2, YHP1, PPN1, TSA2, TRS31, JIP4, DIG2, PHO8, KRE2, VPS60, PKH1, IZH1, GMC1, GNP1, SMT3, EMI1, GRX2, EMI2, GRH1, AGE1, SNA2, HSP31, YRF1-1, YEL075C, DLD3,
CAN1, NPR2, PRB1, ANP1, HYP2, MCM3, VMA3, TIM9, PMP2, GTT3, UBC8, MIT1, GIM4, MNN1, PMI40, FMP52, PRE1, AFG3, SBH2, GPA2, ARB1, PHM8, ERG28, ACA1, SPO73,
ISD11, PIC2, HIS1, FCY2, VHR2, RGI1, MOT2, ALD5, RPS24A, PTP3, ICP55, YER079W, SER3, DOT6, TRP2, MET6, IES5, AIM11, PUP3, RAD51, UBP9, SSA4, SWI4, LSM4, COM2,
RPS26B, PMD1, GDI1, YER137C, YER138W-A, FTR1, LSM5, PEA2, SPI1, PET122, YER158C, BUR6, RAD4, GCG1, CCA1, RPH1, TOG1, PUG1, AAD16, ACT1, RIM15, HAC1, AGX1, EPL1, BUD27,
FRS2, GAT1, MDJ1, HSP12, VTC2, LOC1, GCN20, MIC19, DCV1, GSY1, AIP5, IGD1, LSB3, HIS2, CDC14, PTR3, RPL2A, QCR6, PHO4, YFR035C, CDC26, OSW7, SAP155, IRC7, ZRT1,
SAP4, SHE10, OST5, MDM34, KIP3, CHC1, POX1, KEX1, ARO8, MDS3, RPS26A, ATG1, PMR1, CUP2, SUT1, INO80, ARO2, RRT6, TIP20, SOH1, MET13, YGL114W, AFT1, RPB9, NPY1,
PYC1, SDS23, OLE1, ERV14, TYW3, RIM8, YGL039W, OCH1, AGA2, SCW11, PDR1, ERG4, SCL1, MPO1, LEU1, RPN14, ERG26, SEC9, MSB2, MTL1, MSP1, GSC2, YGR035C, CAX4, ACB1,
ORM1, KSS1, BUD9, NQM1, RME1, TAM41, MUP1, ERG25, COX18, YGR067C, PIL1, CTT1, UTP22, ASK10, CLB1, CLB6, COG2, MEP1, YGR122W, ASN2, TPO2, BTN2, SKN1, THI4, ECL1,
RPL24B, GPC1, GTO1, CYS4, CHO2, RTS3, TIF4631, MRPS35, RNR4, CRH1, SNG1, YPP1, PCT1, YCH1, ADE3, YGR210C, ZPR1, RTA1, RPS0A, CRM1, TOS2, PET54, YHB1, PFK1, YAP1802,
MPC3, SOL4, MGA1, COQ6, GND2, FOL2, HUA1, YTA7, SCW4, PXR1, YOR1, ERV29, YRF1-3, YHL049C, OCA5, WSC4, RIM4, NPR3, AIM17, DUR3, RPS20, YAP3, STE20, MRP4, OSH7,
SLT2, YHR033W, YHK8, YHR054C, PCL5, NMD2, YHR078W, LAM4, LRP1, KSP1, SAM35, RTC3, HXT4, HXT1, HXT5, PAL2, GRE3, YCK1, SPL2, ARO9, YHR138C, SPS100, YHR140W, SKG6, PEX28,
YAP1801, SOL3, ROF1, SVP26, PFS1, GPI16, ERG9, MDM31, AIM46, RPN10, RPS4B, MNL1, PHO12, IMA3, RPL16A, SIM1, POG1, RPI1, RHO3, PRM5, HIS5, POR2, SDP1, SEC24, YIL102C,
XBP1, SGA1, BMT5, PRK1, CAB2, RPN2, YRB2, RGI2, VHR1, YIL055C, GPP1, MMF1, PCL7, SYG1, MET30, PIG2, SSM4, RPL2B, YIL014C-A, MNT3, PDR11, TIR3, EST3, PAN1, EGH1,
RPR2, YIR016W, MET28, YAP5, HXT9, REE1, OPT1, PEX2, ACO2, ELO1, CDC6, SWI3, TOH1, HAL5, TPK1, JJJ2, FMP33, CIS3, INO1, DAS1, RPA34, TIM17, YAK1, RPB4, RPS21B,
LCB3, MRS3, URA2, PBS2, NCA3, ASF1, MDV1, YJL107C, GSH1, BCK1, APS3, TPH3, CTK2, CYR1, OST1, AVT1, ILV3, POL32, SSC1, TAH11, CYC1, RAD7, YJR056C, APS2, PTK2,
MIR1, BNA2, BUD4, IME1, URA8, CPA2, YMR1, RSM7, YJR115W, TDA4, STE24, JHD2, DMO1, ATP2, RPS5, VPS70, RPS4A, HMS2, JEN1, URA1, DOA1, SAC1, TRP3, UBA1, STE6,
CBT1, MNN4, PEX1, SDS22, ACP1, DPH2, HYM1, MTR2, ASH1, MCD4, GPM1, PGM1, OAC1, VPH2, SBA1, HAP4, GFA1, APE1, HSL1, YJU2, YJU3, CYT2, MDH1, YET1, MNR2,
MSN4, ASK1, PHD1, NFU1, PTM1, UGP1, IXR1, URA6, SKA1, LAC1, CAP1, MET14, BCH2, KAE1, GAP1, YKR041W, MRS4, KTR2, TFA2, PAM17, CCP1, GPT2, SIS2, AIM29, ECM4,
TRZ1, MTD1, TGL4, PXL1, PTR2, YCT1, AQY2, FRE6, LDB18, VPS13, UBI4, TPO1, ISA1, HSP104, KNS1, SSK1, NSE1, TEN1, IZH3, AAT2, SMF3, MLH2, SPT8, ERG3, PER33,
BUD20, RPL10, ALT1, XDJ1, GIS3, ICT1, MIM2, ERG27, YPS1, TIS11, NHA1, DPH6, RNH203, ASP3-1, ASP3-3, YLR162W, MAS1, SHH4, UPS2, UPS1, NCW2, MSS51, TUB4, CCC1, ADY4,
CDC42, IRC20, RCK2, CQD2, NDL1, HAP1, GSY2, PDR8, BOP2, YCS4, YLR278C, PUT7, CTS1, GSP1, YLR297W, YHC1, ECM38, EXG1, MET17, ACO1, ATG39, MRPL15, TMA10, NMA1, NUP2,
FKS1, RPL26A, CIS1, KAP95, DIC1, ORM2, TAL1, ILV5, ATG33, VID22, STP3, FBP1, STE23, CCW14, BDF1, RPL31B, GAG1, PUN1, YLR415C, VPS36, URA4, DIF1, CAR2, YLR460C, YLR462W,
YRF1-5, YML131W, ERO1, RSC9, PHO84, GTR1, ATR1, BUL2, NUP188, CAC2, CUE4, TSL1, PRE8, RPM2, UFO1, ALO1, HMG1, COG8, TEM1, RPS1B, NTE1, SML1, YML053C, SUR7, VPS71,
AMD1, SRC1, TSA1, YOX1, ERG6, MIN4, YAP1, GIS4, GLO1, YML003W, PLB1, CLU1, ERG5, SPO20, MSS1, MRPL3, FAR8, RSF1, EIS1, HOF1, MSN2, CCS1, SUB1, YET2, ARA2,
ARG80, FAR3, AAC1, FET3, MOT3, PDS5, ISF1, ADH3, YMR084W, SEG1, YMR090W, MUB1, LAF1, ILV2, ASI1, GID8, GAT2, NDE1, INP2, ALD3, EAR1, HOT1, DDR48, MMT1, HSC82,
ICY1, YMR196W, CLN1, RAD14, ERG2, PFK2, YMR206W, CUS1, YHM2, ZRC1, ADG3, COA6, FAA4, RKR1, GTO3, HOR7, YMR253C, GFD1, TPS3, YMR262W, YMR265C, RSN1, URA10, YKU70, HAS1,
TDA1, LCB1, PRC1, LIP1, YME2, UBP15, SCW10, FKS3, GAS1, TGL3, PRE5, YMR315W, DIA1, ADH6, FET4, YRF1-6, MDJ2, EGT2, FIG4, LEM3, PCL1, WSC2, POP3, HCH1, CAF120,
MET2, ZWF1, NAR1, LAP3, PDR16, POP1, ADE12, PPN2, YNL208W, RIO2, YNL194C, YNL193W, CHS1, YNL190W, RHO5, MDG1, APC1, FYV6, KRE33, CPT1, NRK1, LEU4, MET4, RAS2, TCB2,
APJ1, LAT1, AQR1, MTQ1, BOP3, IDH1, NCE103, BCL1, YNL034W, HHF2, KTR5, CRZ1, SSN8, ARK1, YNL018C, PUB1, SIS1, LST8, CIT1, PHO91, YNR014W, TIM23, EGO4, LYS9, FRE4,
DSE4, YNR071C, HXT17, IMA2, HXT11, HPF1, FRE7, ALR1, YGK3, RPL25, MDH2, TRM13, SMF1, MCH4, RRI2, SKM1, MDY2, ZEO1, NDJ1, ITR2, ADH1, ATG19, IRA2, MAM3, GPD2,
THI20, PSH1, SPE2, GAL11, RRT8, YAP7, MIM1, LAG2, TSR4, DIS3, TAT2, TOS7, YOL014W, HTZ1, SGT2, ROD1, DDL1, STI1, HMS1, CUE5, RSB1, YOR062C, RPL3, YNG1, CYT1,
MSA1, NRT1, SGO1, TGL5, WHI5, LPX1, TCB1, YVC1, ECM3, RGS2, PFY1, IDH2, SIA1, PDR5, PUP1, PET123, PNS1, DDP1, PEX27, STE13, MCT1, ODC2, RPB8, HER1, WTM1,
RPL33B, ENV9, SRL1, TRE2, CDC31, HNT3, GPN2, HRK1, VPH1, FSF1, YTM1, TPO4, MOD5, HEM4, RDL1, RDL2, YOR302W, CPA1, MCH5, RPL20B, SFG1, FAA1, HSH49, FRT1, MYO2,
YOR342C, TYE7, PUT4, CIN1, GDH1, AMF1, YOR385W, YRF1-7, DIP5, CLN2, BBP1, ATG41, YPL247C, SSO1, FAS2, FLC1, CBP3, PGC1, HRR25, TPK2, AFT2, GUP2, CBC2, CUP9, OYE3,
DAP1, PRM4, PRP46, YPL150W, IDI1, HOS3, PEX25, CAR1, SSE1, MOT1, RPS9A, GCR1, YPL068C, RGL1, ALD6, PDR12, SUR1, MNN9, SVL3, SKS1, RMI1, MET12, RAD1, VTC3, CTF19,
IRC15, SWI1, HST2, CIP1, AEP3, LSP1, ULA1, REC8, HAA1, SUT2, RPA135, CMR3, EAF3, PUF2, RPL43A, SMK1, FCY1, YPR063C, ROX1, ISA2, NOT5, TKL1, TEF1, RPL11A, GLD1,
HOB2, CLB2, CLB5, YPR127W, MEP3, NCE102, PIN3, TPO3, TDA6, KRE6, GPH1, BSP1, SEC23, SMX3, YPR196W, YPR202W, BDH2, PTA1, CYC3, MYO4, FRT2, TPD3, ERP2, SSA1, EFB1,
TFC3, UIP3, KTD1, YAT1, YAR064W, ATP1, SEF1, KIP1, COR1, YBL044W, ECM13, FUI1, PRE7, RIB1, HEK2, YBL029C-A, YBL028C, RPL19B, PEP1, FUS3, ACH1, SLA1, PDR3, UTP20, HTA2,
HTB2, FLR1, HHF1, HHT1, MNN2, CPP1, GAL10, GAL1, OLA1, SCO1, CHS2, TCM62, REB1, YRO2, PRP6, MRX18, NRG2, BAP2, TAT1, SLM4, ECM33, SPT7, UBC4, TEC1, RPL19A,
AAC3, YBR085C-A, ARG3, IML2, PRY1, PRY3, NET1, YJL068C, YJL052C-A, UBX6, SDH9, MHP1, NUP192, SNX4, TAD2, KAR2, YBR182C-A, YCR024C-B, YCR108C, CSH1, LYS20, YER053C-A, YER188C-A, MIN10, YGL188C-A,
YGR121W-A, YGR146C-A, YHR007C-A, NBL1, DPI8, YLR157W-C, YKL096C-B, YKL068W-A, YML100W-A, CMC4, YMR247W-A, YOL166W-A, YOL038C-A, MIP6, YOL019W-A, YOR032W-A, YOR072W-B, YOR394C-A, YRF1-8, COA2, AAP1, YGR161W-C, YHR213W-B, YHR214C-E, YLR159C-A,
YPR159C-A, YLR157W-E, PLS1

ChIP (direct evidence; Elfving 2014, PMID 24598258). Strain S288c. Condition: ESR induction: glucose-to-glycerol switch. Genes bound (62):
AGP1, SNQ2, ENA1, SNF11, CCW22, YAP6, GIC2, ARO10, SNA2, HYP2, GTT3, QCR6, MPT5, RIM8, YGR050C, BTN2, ECL1, PCL5, RGI2, TES1, MNN4, CWP2, MSN4, IXR1, TPO1,
KNS1, ERG3, AHP1, CCW12, PDR8, YLR415C, MOT3, NCW1, RPS3, APJ1, NCE103, HHT2, ACC1, GPD2, HTZ1, RSB1, RGS2, MBF1, YOR302W, CPA1, YOR342C, DIP5, HSP82, CUP9, ISU1,
CAR1, ROX1, PIN3, SSA1, YBL044W, HAP3, TIP1, ECM33, SPT7, TEC1, YGL188C-A, RRT15

ChIP-seq (direct evidence; Kuang 2017, PMID 28949295). Strain BY5764. Condition: YPD 30.C. Genes bound (989):
VID24, SND3, CYC8, TEF2, MUD1, HSL7, YBR134W, CKS1, TBS1, APD1, PGI1, FTH1, DUR12, OM14, YBR277C, PAF1, SUL1, MAL31, MAL32, PDI1, YCL041C, YCL042W, GLK1, GID7, AGP1,
KCC4, LEU2, NFS1, STP22, CWH36, LDB16, YCP4, CIT2, YCR006C, ADY2, ADP1, PGK1, YCR013C, POL4, SLM5, PMP1, YCR025C, RPS14A, SED4, ATG15, CPR4, SSK22, SOL2, TUP1, YCR085W,
CSM1, YCR102W-A, BRE4, PTP1, SSB1, YDL228C, HBT1, FMP45, YDL221W, PRR2, ACK1, MRPL11, INH1, GLT1, UGA3, RPP1B, PCL2, RRP42, RPL31A, KNH1, STP4, SIT4, NAT1, PRM7, BSC1,
YDL023C, GPD1, RPN4, SOK1, TRP1, YDR008C, YDR010C, SNQ2, RPL4B, PSF1, MRH1, ENA1, TPI1, RPS13, RRG1, IPT1, SNF11, TPS2, SED1, SHU2, DNF2, YDR094W, YDR095C, GIS1, YDR133C,
CCW22, NUM1, CTH1, GIR2, ENT5, YDR154C, CPR1, HSP42, AHA1, YDR215C, ADR1, HTA1, ADK1, RTN1, LYS4, VHS1, HSP78, YAP6, SWM1, YDR262W, PMP3, MTH1, GIC2, YDR341C, HXT7,
HXT6, YDR344C, HXT3, LSM6, RGA2, SDH6, ARO10, YRA1, COI1, NKP1, ATO3, EFT2, HPT1, URH1, RPB7, MRP20, PDR15, APT2, YDR442W, SSN2, MRPL28, PKH1, YDR491C, IZH1, PUF6,
ITR1, PLM2, SAM2, GNP1, SMT3, API2, SNA2, RBA50, HLR1, YDR535C, STL1, YDR543C, YDR544C, YRF1-1, YEL077C, CAN1, NPR2, PRB1, HHY1, POL5, RAD23, ANP1, UTR5, HYP2, MTC7,
MCM3, PMP2, GTT3, GCN4, MIT1, MIG3, ARB1, PHM8, ACA1, HOM3, PIC2, HIS1, FCY2, RNR1, DOT6, TRP2, MET6, YER137C, FTR1, LSM5, PEA2, SPI1, CCA1, RPH1, BMH1,
TOG1, PUG1, YER189W, YFL064C, YFL063W, AQY3, DAK2, ACT1, RIM15, YFL032W, HAC1, AGX1, STE2, BST1, MDJ1, YFL015C, HSP12, IES1, MET10, SMC2, RRT5, RPL29, QCR6, PHO4, OSW7,
SAP155, HXK1, SAP4, SHE10, MDM34, KIP3, MIG2, RPS26A, YGL188C, SUT1, RCK1, ARI1, RRT6, TIP20, SOH1, SCS3, MET13, RPL28, YGL102C, YGK1, TOS8, MMS2, MAD1, RPL7A, PUS2,
PYC1, SDS23, OLE1, PNC1, VIR1, PDR1, ERG4, MPO1, LEU1, PMA1, BRP1, ERG26, SNU71, MSB2, MTL1, YGR035C, YGR050C, YGR051C, FMP48, MUP1, RSC1, ERG25, ADE6, COX18, SPT4,
YGR064W, VHT1, YGR067C, ART5, PIL1, CTT1, COG2, MEP1, TPO2, BTN2, ECL1, RTS3, PSD2, TIM13, YGR182C, QCR9, TDH3, PCT1, YCH1, ADE3, TDA10, YGR210C, ZPR1, YHB1, MIC26,
YAP1802, MPC3, MGA1, RIE1, ENO1, RAD2, HUA1, YGR269W, YTA7, PXR1, YOR1, ZUO1, BIO2, MAL11, YGR291C, MAL12, YRF1-3, YHL041W, MUP3, VMR1, SBP1, RPL8A, OCA5, WSC4, RIM101,
RIM4, DUR3, OSH7, ERG11, SOD2, CUP1-1, YHR054C, CUP1-2, STE12, RTC3, RPF1, HXT4, AHT1, HXT1, YHR095W, HXT5, SPL2, ARO9, RPL42B, SKG6, PEX28, MTC6, SPO12, LIN1, YHR173C,
ENO2, CTR2, OYE2, GND1, SSP1, EGD2, MDM31, SKN7, YHR214W, IMD2, YHR217C, YHR218W, YIL177C, IMA3, CSS1, YIL168W, SDL1, SOA1, YIL163C, SUC2, TAO3, MET18, KGD1, AYR1, SIM1,
POG1, RHO3, YIL102C, XBP1, YIL100W, SGA1, PRK1, LYS12, RPN2, SER33, RGI2, VHR1, YIL055C, YIL054W, GPP1, RPL34B, RPL2B, RPR2, YIR016W, MET28, YIR020C, YIR020W-A, DAL1, DAL4, LYS1,
YJL225C, IMA4, HXT9, REE1, IMA5, YJL215C, HXT8, OPT1, YJL211C, PEX2, RPS14B, HSP150, CIS3, INO1, YJL152W, SNA3, YJL150W, DAS1, RPA34, YAK1, RPB4, LCB3, MRS3, AVT1, TDH2,
MET3, SPC1, BNA1, VPS55, SSC1, CDC11, MIR1, BNA2, IME1, RPL43B, SFC1, SOD1, ADO1, RSM7, YJR115W, JHD2, DMO1, ATP2, IBA57, RPS5, EFM3, TTI2, MET5, YJR162C, YKL225W,
JEN1, PTK1, FAT3, FAS1, PRS1, NNK1, YKL153W, GPM1, DBR1, SDH1, PGM1, OAC1, HAP4, SLD2, APE1, YKL102C, YKL097C, CWP2, MDH1, HOT13, YKL083W, TEF4, MSN4, BLI1, FBA1,
NUP120, TMA19, IXR1, YKL031W, YKL030W, MAE1, TFA1, URA6, SKA1, HCS1, DID4, MET14, GAP1, YKR040C, YKR041W, UTH1, SHB17, KTR2, TFA2, MET1, YKR070W, YKR075C, TRZ1, MTD1, RPF2,
TGL4, PXL1, PTR2, PCK1, YLL065W, YCT1, VPS13, UBI4, TPO1, HSP104, SSA2, KNS1, PUF3, YEH1, SSK1, NSE1, ADE16, TRX1, PDC1, SPT8, ERG3, MNL2, SHM2, SUL2, NYV1,
GIS3, AHP1, CCW12, YLR111W, YLR112W, YLR159W, YLR161W, YLR162W, RPS31, UPS2, YLR169W, APS1, YLR171W, SAM1, VTA1, YLR225C, BUR2, YEF3, SSP120, YLR278C, YLR279W, YLR280C, RSO55, PUT7, GSP1,
YLR294C, YLR297W, YLR302C, MET17, ACO1, YLR326W, TMA10, TAL1, ILV5, BDF1, YLR400W, YLR462W, YRF1-5, YML133C, GTR1, NDI1, YML101C-A, CUE4, TSL1, PRE8, RPM2, YML090W, YML089C, NTE1, HUG1,
IMD4, CYB2, AMD1, SRC1, YOX1, YML018C, PSP2, ERG6, MIN4, YAP1, PLB1, HXT2, YMR013W-A, BUD22, ERG5, SOK2, SPO20, EIS1, YMR031W-A, HOF1, MCM1, NAT4, MOT3, YMR082C, LAF1,
YMR103C, SPG4, ILV2, MGR3, ASC1, ASI1, YMR119W-A, ADE17, RPL15B, YMR122C, NCW1, GID8, YMR135W-A, GAT2, FDO1, NDE1, EAR1, HOT1, DDR48, YMR173W-A, PAI3, SSO2, HSC82, YMR187C, YMR194C-A,
ICY1, CLN1, PFK2, YMR206W, CUS1, YHM2, RPL20A, COA6, YMR245W, FAA4, HOR7, LCB1, PRC1, YME2, ADH2, YMR304C-A, SCW10, FKS3, GAS1, NIP1, UPA2, TGL3, PRE5, YMR326C, YRF1-6,
YNL338W, YNL337W, EGT2, TOS6, PCL1, CAF40, SEC21, YNL285W, MET2, YNL276C, BOR1, SUI1, SLA2, ZWF1, PDR16, ELA1, SSB2, YNL194C, YNL193W, RHO5, YNL179C, RPS3, MDG1, APC1, YGP1,
PGA2, ALF1, MFA2, MPF1, YNL143C, MEP2, AAH1, FPR1, YNL134C, ESBP6, NAF1, DCP2, MLS1, DBP2, LEU4, MET4, RPL16B, RPL9B, SUN4, AQR1, OCA2, POR1, IDH1, NCE103, SIW14,
PBI2, ASI3, SIS1, CIT1, YNR001W-A, ATO2, PHO91, YNR014W, ACC1, TIM23, RCF2, LYS9, BIO5, BIO4, BIO3, YNR064C, DSE4, YNR077C, IMA2, HXT11, HPF1, RPL25, MDH2, TRM13, HRP1,
RPS19A, RPL18A, MDY2, SHR5, ZEO1, DUF1, MHF1, ADH1, YOL085C, PHM7, MAM3, GPD2, ARG1, YOL057W, AIM39, DDR2, DIS3, TAT2, CSI2, STI1, HMS1, GLO4, CUE5, STD1, RSB1,
YOR050C, ETT1, YOR062C, RPL3, YNG1, MSA1, RGS2, RPO31, RPT5, RIO1, GCY1, IRC14, IDH2, PNO1, MDM32, PDR5, PUP1, PET123, GAC1, MRM1, HIS3, YOR203W, DED1, DFR1, ENV9,
SRL1, YOR268C, PAC1, FSF1, YTM1, MUM3, MBF1, YOR302W, CPA1, ISW2, MCH5, FAA1, FRT1, MYO2, SNC2, PDR10, YOR342C, YOR343C, TYE7, PYK2, PUT4, CIN1, RAD17, RPS12, NUD1,
ALD4, GDH1, YOR376W, FDH1, YRF1-7, ATG41, CIN2, HSP82, FAS2, USV1, MMT2, GRE1, THI6, LEA1, CUP9, OYE3, DAP1, GIP3, ISU1, ODC1, RPL5, SPO19, TBF1, IDI1, HOS3,
RPS9A, YPL080C, RPL21B, YPL068C, HTC1, YPL062W, ALD6, MFM1, PDR12, SUR1, LCL1, LEE1, PMA2, SKS1, YPL025C, RMI1, IRC15, SWI1, LSP1, CIT3, HAA1, SUT2, CMR3, CCL1, ATH1,
APL4, CSR2, GLN1, VMA13, ERV2, IRC16, YPR039W, TIP41, THP3, MCM16, YPR063C, YPR064W, ROX1, TEF1, GRS2, NVJ2, YPR092W, MEP3, ASN1, NCE102, YPR150W, GDB1, AQY1, PEX22, ACS1,
FLC2, CLN3, CYC3, CDC19, YAL037W, MYO4, FRT2, CYS3, SWC3, SSA1, YAL004W, EFB1, VPS8, TFC3, NUP60, ADE1, KIN3, YAT1, YBL113C, YBL111C, YBL109W, YBL100C, ATP1, BNA4, ILS1,
SSA3, AAR2, COR1, FUI1, PRE7, RIB1, HEK2, SHE1, PET9, YBL029C-A, RPL19B, ACH1, LDB7, PDR3, ECM15, GAL10, GAL1, YRO2, AKL1, TIP1, BAP2, HSP26, RDH54, ECM33, RPG1,
TEC1, MIS1, RPL19A, YBR085C-A, SCP160, PRY1, YJL052C-A, TDH1, IRC8, UBX6, NUP192, YPR204W, YBR196C-A, COQ21, YBR298C-A, YCR108C, YDR246W-A, LYS20, YDR524C-B, YER053C-A, YER188C-A, YGL007C-A, YGL188C-A, YAR010C, YGR035W-A,
YGR146C-A, LSO2, YHR007C-A, YHR175W-A, YIL171W, DPI8, YLR157C-B, YLR157C-C, YLR156C-A, YLL066W-B, YLR154W-E, YLR154W-F, TAR1, YLR154W-B, YLR154C-H, YLR154C-G, RRT15, YLR466C-B, YML100W-A, GIP2, CMC4, VMA9, YOR032W-A, YOR316C-A, YOR394C-A,
YRF1-8, SPO24, YPR137C-B, YAL037C-A, YBR072C-A, YJL047C-A, YDR261C-D, YGR161W-C, YHR213W-B, YLR159C-A, YLR157W-E, CMI8, YER190C-B, MIN9

ChEC-seq (direct evidence; PMID 36938874). Strain BY4741. Condition: SC medium + Mutated Msn2. Genes bound (43):
YBR138C, ATG42, KTA1, TVS1, ATG15, HEM3, RTN2, MLG1, REG1, SSY1, SHC1, PRP43, VMR1, AIM18, VTH1, TMA108, CAP2, YPS6, VTH2, IMA4, HXT9, DAN1, YKL091C, PAM17, GAT3,
MEC3, RPN13, DAK1, FUS2, SPC98, YOL153C, LDS2, PSK2, AUS1, CIM1, SNF2, YPK9, MEK1, TFB6, RBD2, MYO4, PSK1, ETR1

ChEC-seq (direct evidence; PMID 36938874). Strain BY4741. Condition: SC medium. Genes bound (33):
HNT1, YDL124W, MRK1, TPS2, GIS1, CCW22, HXT7, HXT6, RGI1, MDJ1, HSP12, GSY1, HXK1, MGA1, KTI12, UGP1, ISF1, ICY1, HOR7, RAS2, EGO4, ZEO1, DDR2, GAC1, TPO4,
USV1, HST2, CIP1, GPH1, HSP26, YBR085C-A, GIP2, CMC4

ChEC-seq (direct evidence; PMID 38109289). Strain BY4741. Condition: SD medium + Mutated Msn2. Genes bound (184):
ARA1, MCM7, DUR12, KTA1, AGP1, KCC4, CIT2, SED4, ATG15, GDH2, UGA4, INH1, GLT1, UGA3, CBS1, COX9, IDP1, STP4, SIT4, ENA1, RSM10, BAP3, HEM12, DBF4, IPT1,
SNF11, TPS2, SED1, GIS1, CCW22, KGD2, NUM1, ADR1, VHS1, TIM11, HXT7, HXT6, ATP17, GNP1, SMT3, CAN1, NPR2, GLY1, IES6, RIP1, GCN4, YEN1, FCY2, VHR2, RGI1,
TDA2, VTC1, PUP3, RAD51, FRS2, GAT1, QCR6, HXK1, HXK2, COX13, COX4, FLC3, PYC1, MIG1, MUP1, CTT1, MEP1, YGR122W, VSB1, ECL1, CHO2, RTS3, QCR9, NPR3, QCR10,
COX6, CUP1-2, SPL2, ATG32, KGD1, RHO3, DAL1, DAL4, DAL7, MGA2, OPT1, PEX2, CPS1, GZF3, GSM1, MEF2, AVT1, RSF2, DAL5, JEN1, SDH1, AVT3, SDH3, RRN3, KTI12,
HAP4, MSN4, MMO1, UGP1, IXR1, SPO14, DAL80, GAP1, IZH3, COX12, YLR257W, BOP2, ATP14, ACO1, RPS25B, RPM2, ALO1, ATP18, TDA9, MCM1, ISF1, ADH3, ICY1, HOR7, ZWF1,
NPR1, MEP2, CPT1, NRK1, RAS2, COX5A, PBI2, CIT1, EGO4, BSC5, YNR077C, ATP19, ARG1, PSH1, GAC1, WTM1, TPO4, MOD5, TYE7, PUT4, GDH1, ATP15, MDL2, DIP5, USV1,
THI6, CUP9, CAR1, ALD6, LGE1, LEE1, SKS1, ATP20, GLN1, ROX1, MEP3, NOC4, ASN1, NCE102, GPH1, OPT2, GDH3, BDH2, SEF1, COR1, ECM13, PET9, ACH1, BAP2, TAT1,
HSP26, YBR085C-A, LYS20, YHR050W-A, GIP2, CMC4, SPO24, NAG1, MIN7

Northern blot - wt vs TF mutant (indirect evidence; Simon 1999, PMID 10048026). Strain S288c. Condition: Heat shock. Genes negatively regulated (1):
UBI4

lacZ - wt vs TF mutant (indirect evidence; Navarro-Aviño 1999, PMID 10407263). Strain W303-1A. Condition: YPD medium, exponential phase; 2h incubation with 1M KCl. Genes positively regulated (2):
ALD3, ALD2

Northern blot - wt vs TF mutant (indirect evidence; Garay-Arroyo 1999, PMID 10407268). Strain S288c. Condition: 0,4M NaCl 30min. Genes positively regulated (2):
GRE3, GRE1

Northern blot - wt vs TF mutant (indirect evidence; Rep 1999, PMID 10409737). Strain S288c. Condition: Heat Shock 30ºC - 37ºC 60min. Genes positively regulated (1):
GPD1

Northern blot - wt vs TF mutant (indirect evidence; Rep 1999, PMID 10409737). Strain S288c. Condition: 0,7M NaCl 45min. Genes positively regulated (1):
GPP2

Northern blot - wt vs TF mutant (indirect evidence; Rep 1999, PMID 10409737). Strain S288c. Condition: 0,7M NaCl 60min. Genes positively regulated (1):
HSP12

Northern blot - wt vs TF mutant (indirect evidence; Rep 1999, PMID 10409737). Strain S288c. Condition: Heat Shock 30ºC - 37ºC 20min. Genes positively regulated (1):
CTT1

Proteomics - wt vs TF mutant (indirect evidence; Boy-Marcotte 1999, PMID 10411744). Strain W303-A. Condition: Heat-shock: Exponential-phase cells shifted from 25C to 38C. Genes positively regulated (20):
TKL2, TPS1, ARA1, GLK1, ALD5, HSP12, HXK1, CTT1, SOD2, MDH1, UGP1, CCP1, TFS1, DAK1, PGM2, ALD2, DDR48, WTM1, GAL1, HSP26

lacZ - wt vs TF mutant (indirect evidence; Tadi 1999, PMID 10590462). Strain S288c. Condition: Diauxic shift; Late-exponential phase cells cultivated in YNB growth medium (0·17% yeast nitrogen base, 0·5% ammonium sulphate and 2% glucose). Genes positively regulated (15):
APE3, GLK1, AGP1, HXK1, GUT2, RNR3, APE2, FPS1, TPS3, MDH2, DCS2, GAC1, PYK2, SUR1, GPH1

Northern blot - wt vs TF mutant (indirect evidence; Puig 2000, PMID 10641036). Strain S288c. Condition: Exponential-phase cells cultivated in YPD supplemented with 0.4% NaCl. Genes positively regulated (8):
HSP30, RTN2, SPI1, SOL4, MSC1, NNR1, YNL194C, HSP26

Northern blot - wt vs TF mutant (indirect evidence; Zähringer 2000, PMID 10652100). Strain S288c. Condition: Heat shock. Genes positively regulated (1):
NTH1

Northern blot - wt vs TF mutant (indirect evidence; Zähringer 2000, PMID 10652100). Strain S288c. Condition: Osmotic stress. Genes positively regulated (1):
NTH1

Northern blot - wt vs TF mutant (indirect evidence; Zähringer 2000, PMID 10652100). Strain S288c. Genes regulated, sign not stated (1):
NTH1

lacZ - wt vs TF mutant (indirect evidence; Zähringer 2000, PMID 10652100). Strain S288c. Condition: Heat shock. Genes positively regulated (1):
NTH1

lacZ - wt vs TF mutant (indirect evidence; Zähringer 2000, PMID 10652100). Strain S288c. Condition: Osmotic stress. Genes positively regulated (1):
NTH1

Microarray analysis - wt vs TF mutant (indirect evidence; Rep 2000, PMID 10722658). Strain S288c. Genes regulated, sign not stated (3):
EMI1, TSL1, CWC27

lacZ - wt vs TF mutant (indirect evidence; Tsujimoto 2000, PMID 10960096). Strain S288c. Condition: oxidative stress (cells treated with t-BHP / t-butyl hydroperoxide for 6h); grown in YPD medium. Genes positively regulated (1):
DOG2

Microarray analysis - wt vs TF mutant (indirect evidence; Gasch 2000, PMID 11102521). Strain DBY7286. Condition: YPD 37.C (20 min ). Genes positively regulated (2):
APE1, GRE2

Microarray analysis - wt vs TF mutant (indirect evidence; Causton 2001, PMID 11179418). Strain S288c. Condition: YPD medium + 0,05M succinic acid, pH 4,0. Genes positively regulated (30):
SSE2, GRX1, HSP30, HSP42, HSP78, GRX2, SSA4, SPI1, HSP12, LST7, CTT1, RIM4, SOD2, HSP104, APC9, YLR126C, RSO55, YLR294C, USA1, YNL146W, HRD1, SSP2, OSW1, GPN2, CAF20,
SPO7, ERP2, SSA1, HSP26, KHA1

Northern blot - wt vs TF mutant (indirect evidence; Amorós 2001, PMID 11260469). Strain S288c. Condition: Carbon source starvation. Genes positively regulated (2):
HSP12, CTT1

Northern blot - wt vs TF mutant (indirect evidence; Amorós 2001, PMID 11260469). Strain S288c. Condition: Heat shock. Genes positively regulated (4):
HSP12, CTT1, HSP104, HSP26

Northern blot - wt vs TF mutant (indirect evidence; Amorós 2001, PMID 11260469). Strain S288c. Condition: Osmotic stress. Genes positively regulated (4):
HSP12, CTT1, HSP104, HSP26

Northern blot - wt vs TF mutant (indirect evidence; Amorós 2001, PMID 11260469). Strain S288c. Condition: oxidative stress. Genes positively regulated (4):
HSP12, CTT1, HSP104, HSP26

Northern blot - wt vs TF mutant (indirect evidence; Rep 2001, PMID 11401713). Strain W303-1A. Condition: Osmotic shock; 0.8 M NaCl added  to cells grown in YPD medium to mid-exponential phase. Genes negatively regulated (1):
AHP1

Northern blot - wt vs TF mutant (indirect evidence; Rep 2001, PMID 11401713). Strain W303-1A. Condition: Oxidative stress; 0.1 mM H2O2 added to cells grown in YPD medium to mid-exponential phase. Genes negatively regulated (2):
AHP1, GRE2
